Organism: Homo sapiens

Steps in order:

Reaction 1: Recognition of the Nuclear Localization Signal (NLS) by a Karyopherin Alpha Family Protein
Equation: Ribonucleoprotein (RNP) Complex + KPNA1 => RNP Complex:Karyopherin alpha
Takes place in: cytosol
The eight influenza virus genome segments never exist as naked RNA but are associated with four viral proteins to form viral ribonucleoprotein complexes (vRNPs). The major viral protein in the RNP complex is the nucleocapsid protein (NP), which coats the RNA. The remaining proteins PB1, PB2 and PA bind to the partially complementary ends of the viral RNA, creating the distinctive panhandle structure. The influenza viral NP behaves like a nuclear localization sequence (NLS) containing protein. The RNP docks at the nuclear envelope only in the presence of the heterodimeric karyopherin alpha and beta complex. Here karyopherin alpha recognizes the RNP.
Where:
  Ribonucleoprotein (RNP) Complex = complex of Genomic RNA Segment 4 (Unknown), 45 PB2, Genomic RNA Segment 2 (Unknown), Genomic RNA Segment 6 (Unknown), Genomic RNA Segment 8 (NS), 1000 NP, 45 PB1, Genomic RNA Segment 5 (Unknown), Genomic RNA Segment 3 (Unknown), Genomic RNA Segment 7 (Unknown), Genomic RNA Segment 1 (Unknown), 45 PA
  RNP Complex:Karyopherin alpha = complex of Ribonucleoprotein (RNP) Complex, KPNA1
References, PMID: 7559393, 15702989
Follows, from another pathway: Ribonucleoprotein release from M1 proteins
Leads to: step 2

Reaction 2: Recruitment of Karyopherin Beta to form a Trimeric Complex
Equation: RNP Complex:Karyopherin alpha + KPNB1 => RNP:Karyopherin alpha:Karyopherin beta complex
Takes place in: cytosol
The eight influenza virus genome segments are associated with four viral proteins to form viral ribonucleoprotein complexes (vRNPs). The major viral protein in the RNP complex is the nucleocapsid protein (NP), which coats the RNA. The remaining proteins PB1, PB2 and PA bind to the partially complementary ends of the viral RNA. The influenza viral NP behaves like a nuclear localization sequence (NLS) containing protein. The RNP docks at the nuclear envelope only in the presence of the heterodimeric karyopherin alpha and beta complex. Once the NLS is recognized by karyopherin alpha the karyopherin beta subunit joins the complex.
Where:
  RNP:Karyopherin alpha:Karyopherin beta complex = complex of RNP Complex:Karyopherin alpha, KPNB1
References, PMID: 7559393
Leads to: step 3

Reaction 3: Docking and transport of the RNP:Karyopherin complex through the nuclear pore
Equation: RNP:Karyopherin alpha:Karyopherin beta complex [cytosol] => RNP:Karyopherin alpha:Karyopherin beta complex [nucleoplasm]
Activators (+): Nuclear Pore Complex (NPC) [nuclear envelope]
These RNPs (10-20nm wide) are too large to passively diffuse into the nucleus and therefore, once released from an incoming particle they must rely on the active import mechanism of the host cell nuclear pore complex (NPC). Once the RNP heterodimeric karyopherin complex docks at the NPC, it is transported into the nucleus.
Where:
  Nuclear Pore Complex (NPC) = complex of 16 NUP210, 32 Nup107-160 complex, 32 Nup62 Complex, 32 Nup93 complex, 16 Tpr, 16 POM121, 32 Nup50, 8 Nup153, 8 AAAS(1-546), 8 Nup214, 48 RAE1, 8 NUP98, 16 Nup188, 8 RANBP2, 16 NUPL2 (NUP42), 32 NDC1, 32 Nup88, 16 SEH1L-2
  Nup107-160 complex = complex of Nup107, SEC13, NUP98-5, Nup37, Nup133, SEH1L-1, Nup85, Nup160, Nup43
  Nup62 Complex = complex of Nup62, Nup54, NUP58
  NUP58 = any of NUP58-1, NUP58-2
  Nup93 complex = complex of Nup93, NUP35, Nup205, Nup155
  POM121 = any of POM121, POM121C
  NUP98 = any of NUP98-4, NUP98-3
References, PMID: 1985200
Leads to: step 4

Reaction 4: Release of the RNP into the host cell nucleus
Equation: RNP:Karyopherin alpha:Karyopherin beta complex => KPNA1 + Ribonucleoprotein (RNP) Complex + KPNB1
Takes place in: nucleoplasm
Once the viral RNP and heterodimeric karyopherin complex has been transported into the nucleus the RNP dissasociates from the heterodimeric karyopherins.
References, PMID: 7559393
Leads on, in another pathway, to: NP binds vRNA; Viral Polymerase Assembly

Members (32): AAAS, KPNA1, KPNB1, NDC1, NUP107, NUP133, NUP153, NUP155, NUP160, NUP188, NUP205, NUP210, NUP214, NUP35, NUP37, NUP42, NUP43, NUP50, NUP54, NUP58, NUP62, NUP85, NUP88, NUP93, NUP98, POM121, POM121C, RAE1, RANBP2, SEC13, SEH1L, TPR
Influenza A virus genes: NS, Unknown
Influenza A virus (A/Puerto Rico/8/1934(H1N1)) genes: NP, PA, PB1, PB2

Name of the pathway: Transport of Ribonucleoproteins into the Host Nucleus
Reactome R-HSA-168271; GO: intracellular transport of virus (GO:0075733)

Part of: Influenza Infection

An unusual characteristic of the influenza virus life cycle is its dependence on the nucleus. Trafficking of the viral genome into and out of the nucleus is a tightly regulated process with all viral RNA synthesis occurring in the nucleus. The eight influenza virus genome segments never exist as naked RNA but are associated with four viral proteins to form viral ribonucleoprotein complexes (vRNPs). The major viral protein in the RNP complex is the nucleocapsid protein (NP), which coats the RNA. The remaining proteins PB1, PB2 and PA bind to the partially complementary ends of the viral RNA, creating the distinctive panhandle structure. These RNPs (10-20nm wide) are too large to passively diffuse into the nucleus and therefore, once released from an incoming particle must rely on the active import mechanism of the host cell nuclear pore complex. All proteins in the RNP complex can independently localize to the nucleus due to the presence of nuclear localization signals (NLSs) which mediate their interaction with the nuclear import machinery, including the RanGTPase (Fodor, 2004; Deng et al., 2006). However the signals on NP have been shown to be both sufficient and necessary for the import of viral RNA.
References, PMID: 8113737, 2196448, 0, 15702989, 17005651, 15308710